Sphingolipids
Homo sapiens, Comparative Toxicogenomics Database, MeSH D013107

Interactions in context:
- SPNS2 protein results in increased abundance of Sphingolipids metabolite (PMID 29772789)

Effects on cell and tissue processes:
- [Organophosphates affects regulation of lipid metabolic process] which results in increased abundance of Sphingolipids, in Granulosa Cells, Cell Line, Tumor (PMID 38603619)
